(3S)-3-benzyl-4-methyl-3,4-dihydro-1H-1,4-benzodiazepine-2,5-dione (cpd35582) in ModelSEED biochemistry

formula C17H16N2O2, charge 0, mass 280.326; SMILES CN1C(=O)c2ccccc2NC(=O)[C@@H]1Cc1ccccc1; InChIKey KSQNKZMAMGACTL-HNNXBMFYSA-N

Synonyms: cyclopeptine

MetaCyc CPD-15014

Formed in:
- 2 ATP + S-Adenosyl-L-methionine + L-Phenylalanine + Anthranilate => 2 PPi + 2 AMP + S-Adenosyl-homocysteine + 2 H+ + (3S)-3-benzyl-4-methyl-3,4-dihydro-1H-1,4-benzodiazepine-2,5-dione (rxn47216)
Consumed in:
- O2 + 2-Oxoglutarate + (3S)-3-benzyl-4-methyl-3,4-dihydro-1H-1,4-benzodiazepine-2,5-dione => H2O + CO2 + Succinate + (Z)-dehydrocyclopeptine (rxn46034)
- 2 O2 + 2 2-Oxoglutarate + (3S)-3-benzyl-4-methyl-3,4-dihydro-1H-1,4-benzodiazepine-2,5-dione => H2O + 2 CO2 + 2 Succinate + (-)-cyclopenin (rxn58437)